MNXR199607: reaction in the MetaNetX namespace

Reaction: S-adenosyl-L-homocysteine + PDGT-2 + H(+) = S-adenosyl-L-methionine + BDGT-2
Mass and charge balanced.
Compounds:
- S-adenosyl-L-homocysteine (MNXM1102167; chebi:57856), C14H20N6O5S, charge 0, SMILES NC1=NC=NC2=C1N=CN2[C@@H]1O[C@H](CSCC[C@H]([NH3+])C(=O)[O-])[C@@H](O)[C@H]1O
- PDGT-2 (MNXM1559623; metacycM:CPD-25334), C88H172O6, charge 0, SMILES CCC1OCCC(C)CCCC2CCC(C2)C(C)CCCC(C)CCC(C)CCCC(C)CCCC(C)CCCC(C)CCOC(CO)COCCC(C)CCCC2CCC(C2)C(C)CCCC(C)CCC(C)CCCC(C)CCCC(C)CCCC(C)CCOC1CO
- H(+) (MNXM1; mnx:PROTON), H, charge 1, SMILES [H+]
- S-adenosyl-L-methionine (MNXM1363767; chebi:59789), C15H23N6O5S, charge 1, SMILES C[S+](CC[C@H]([NH3+])C(=O)[O-])C[C@H]1O[C@@H](N2C=NC3=C2N=CN=C3N)[C@H](O)[C@@H]1O
- BDGT-2 (MNXM1559622; metacycM:CPD-25333), C87H170O6, charge 0, SMILES CC1CCCC(C)CCCC(C)CCC(C)CCCC(C)C2CCC(CCCC(C)CCOC(C)C(CO)OCCC(C)CCCC(C)CCCC(C)CCCC(C)CCC(C)CCCC(C)C3CCC(CCCC(C)CCOCC(CO)OCCC(C)CCC1)C3)C2
EC numbers: 2.1.1

The same reaction in each source database:
- MetaCyc RXN-22872: S-adenosyl-L-methionine + BDGT-2 => S-adenosyl-L-homocysteine + PDGT-2 + H+
